EC 3.4.21.37: leukocyte elastase (BRENDA) (part 1 of 12)
Reaction: Hydrolysis of proteins, including elastin. Preferential cleavage Val-/- > Ala-/-
Class: Hydrolases > Acting on peptide bonds (peptidases) > Serine endopeptidases
Synonyms: bone marrow serine protease, EC 3.4.21.11, EC 3.4.4.7, ELA2, Elane, elastase, elaszym, granulocyte elastase, H2A specific protease, H2Asp, HLE, HNE, leukocyte elastase, lysosomal elastase, NE, neutrophil elastase, neutrophil-elastase, neutrophil-released elastase, PMN elastase, PMN-elastase, PMNE, polymorphonuclear leukocyte elastase, polymorphonuclear neutrophil elastase, serine elastase

Protein in Homo sapiens: studied in [Braun 1987, Powers 1977, Heck 1985, Starkey 1976, Feinstein 1975, Ohlsson 1974, Nakajima 1979, Blow 1977, Pacholok 1995, Barrett 1981, Junger 1992, Weale 1995, Dubin 1994, Korkmaz 2002, Jordan 1989, Baici 1990a, Becker 2003, Kafienah 1998, Macdonald 2002, Kapui 2003, Kawamura 2002, Edwards 1994, Veale 1997, Szardenings 1995, Jackson 1995]; studied in [Balduyck 1993, Eckle 1991, Okada 1990, Baici 1990b, Stein 1987, Ying 1993, Heinz 1989, Ying 1996, Korkmaz 2004, Nakao 1987, Redini 1988, Sissi 2006, Zani 2004, Sommerhoff 1991, Tralau 2004, Poncz 1988, Potempa 1988, Uejima 1993, Wei 2004, Beyer 2005, Shao 2005, Meyer-Hoffert 2004, Rescher 2006, Lombard 2006, Schietroma 2007]; studied in [Sonawane 2006, Campbell 2007, Dell'Aica 2006, Santagati 2007, Woods 2005, Attucci 2006, Chan 2009, Padron-Barthe 2008, Kaellquist 2008, Alla 2008, Mehner 2008, de Lange 2009, Kelly 2008, Henriksen 2008, Lepretre 2009a, Roghanian 2008, Nishiyama 2008, Toyama 2008, Guyot 2008, Huang 2008, Averhoff 2008, Ujiie 2008, Koizumi 2008, Goulet 2008, Matsuoka 2008]; studied in [Ekenaes 2008, Wang 2009, Sullivan 2008, Hashimoto 2008, Arakawa 2008, Suzuki 2009, Lepretre 2009b, Aimetti 2009, Shreder 2009, Xu 2010, Inoue 2009, Skokowa 2009, Gruber 2010, Ewen 2010, Fischer 2009, Kawahara 2010, Hsieh 2010, Ikegame 2010, Duvoix 2010, Fujii 2010, Abe 2009, Ho 2009, Weldon 2009, Piper 2010, Thongyoo 2009]; studied in [Mulchande 2010, Kim 2009, Hayashi 2010, Braun 2010, Salipante 2009, Jackson 2010, Zynek-Litwin 2010, Topic 2011, Sienczyk 2011, Dou 2010, Crocetti 2011, Ramachandran 2011, Papayannopoulos 2010, Estacio 2011, Nogami 2011, Madoiwa 2011, Dokai 2011, Collins 1990, Ungurs 2014, Popow-Stellmaszyk 2013, Lee 2013, Schmelzer 2012, Lee 2012, Gregory 2015, Pivetta 2014]; studied in [Huang 2015, Avlonitis 2013, Feng 2013, Novovic 2013, Liu 2019, Fu 2018, Tan 2016, Yang 2016, Wiesmeier 2016, Macleod 2016]; ELANE (P08246) [Wei 1988, Sinha 1987, Navia 1989, Bode 1986, Hajjar 2010, Hansen 2011, Hochscherf 2018, Jakimiuk 2021]; cystic fibrosis patients suffering from chronic Pseudomonas aeruginosa lung infection [Doring 1986]; patients with cystic fibrosis [Jones 2002, Doring 1995, Rees 1997]; healthy individuals and patients with cyclic neutropenia [Maffia 2007]; healthy individuals and patients with chronic obstructive pulmonary disease [Roghanian 2006]; ELANE (P08246) (gene ela2) [Thusberg 2006]; Japanese population [Kobayashi 2010]

References:
[Braun 1987] Braun, N.J.; Bodmer, J.L.; Virca, G.D.; Metz-Virca, G.; Maschler, R.; Bieth, J.G.; Schnebli, H.P. Kinetic studies on the interaction of eglin c with human leukocyte elastase and cathepsin G (1987), Biol. Chem. Hoppe-Seyler, 368, 299-308.
[Powers 1977] Powers, J.C.; Gupton, B.F.; Harley, A.D.; Nishino, N.; Whitley, R.J. Specificity of porcine pancreatic elastase, human leukocyte elastase and cathepsin G. Inhibition with peptide chloromethyl ketones (1977), Biochim. Biophys. Acta, 485, 156-166.
[Heck 1985] Heck, L.W.; Darby, W.L.; Hunter, F.A.; Bhown, A.; Miller, E.J.; Bennett, J.C. Isolation, characterization, and amino-terminal amino acid sequence analysis of human neutrophil elastase from normal donors (1985), Anal. Biochem., 149, 153-162.
[Starkey 1976] Starkey, P.M.; Barrett, A.J. Human lysosomal elastase. Catalytic and immunological properties (1976), Biochem. J., 155, 265-271.
[Feinstein 1975] Feinstein, G.; Janoff, A. A rapid method of purification of human granulocyte cationic neutral proteases: purification and further characterization of human granulocyte elastase (1975), Biochim. Biophys. Acta, 403, 493-505.
[Ohlsson 1974] Ohlsson, K.; Olsson, I. The neutral proteases of human granulocytes. Isolation and partial characterization of granulocyte elastases (1974), Eur. J. Biochem., 42, 519-527.
[Nakajima 1979] Nakajima, K.; Powers, J.C.; Ashe, B.M.; Zimmerman, M. Mapping the extended substrate binding site of cathepsin G and human leukocyte elastase. Studies with peptide substrates related to the alpha 1-protease inhibitor reactive site (1979), J. Biol. Chem., 254, 4027-4032.
[Blow 1977] Blow, A.M.J. Action of human lysosomal elastase on the oxidized B chain of insulin (1977), Biochem. J., 161, 13-16.
[Pacholok 1995] Pacholok, S.G.; Davies, P.; Dorn, C.; Finke, P.; Hanlon, W.A.; Mumford, R.A.; Humes, J.L. Formation of polymorphonuclear leukocyte elastase:alpha1 proteinase inhibitor complex and Aalpha(1-21) fibrinopeptide in human blood stimulated with the calcium ionophore A23187. A model to characterize inhibitors of polymorphonuclear leukocyte elastase (1995), Biochem. Pharmacol., 49, 1513-1520.
[Barrett 1981] Barrett, A.J. Leukocyte elastase (1981), Methods Enzymol., 80, 581-588.
[Junger 1992] Junger, W.G.; Hallström, S.; Liu, F.C.; Redl, H.; Schlag, G. The enzymatic and release characteristics of sheep neutrophil elastase: a comparison with human neutrophil elastase (1992), Biol. Chem. Hoppe-Seyler, 373, 691-698.
[Weale 1995] Weale, C.A.; Bernstein, P.R.; Bryant, C.; Ceccarelli, C.; Damewood, J.R.; Earlay, R.; Feeney, S.W.; Gomes, B.; Kosmider, B.J.; Steelman, G.B.; Thomas, R.M.; Vacek, E.P.; Williams, J.C.; Wolanin, D.J.; Woolson, S. Nonpeptidic inhibitors of human leukocyte elastase. 5. Design, synthesis, and X-ray crystallography of a series of orally active 5-aminopyrimidin-6-one-containing trifluoromethyl ketones (1995), J. Med. Chem., 38, 98-108.
[Dubin 1994] Dubin, A.; Potempa, J.; Travis, J. Structural and functional characterization of elastases from horse neutrophils (1994), Biochem. J., 300, 401-406.
[Korkmaz 2002] Korkmaz, B.; Attucci, S.; Hazouard, E.; Ferrandiere, M.; Jourdan, M.L.; Brillard-Bourdet, M.; Juliano, L.; Gauthier, F. Discriminating between the activities of human neutrophil elastase and proteinase 3 using serpin-derived fluorogenic substrates (2002), J. Biol. Chem., 277, 39074-39081.
[Jordan 1989] Jordan, R.E.; Nelson, R.M.; Kilpatrick, J.; Newgren, J.O.; Esmon, P.C.; Fournel, M.A. Inactivation of human antithrombin by neutrophil elastase. Kinetics of the heparin-dependent reaction (1989), J. Biol. Chem., 264, 10493-10500.
[Baici 1990a] Baici, A. Interaction of human leukocyte elastase with soluble and insoluble protein substrates. A practical kinetic approach (1990), Biochim. Biophys. Acta, 1040, 355-364.
[Becker 2003] Becker, M.; Franz, G.; Alban, S. Inhibition of PMN-elastase activity by semisynthetic glucan sulfates (2003), Thromb. Haemost., 89, 915-925.
[Kafienah 1998] Kafienah, W.; Buttle, D.J.; Burnett, D.; Hollander, A.P. Cleavage of native type I collagen by human neutrophil elastase (1998), Biochem. J., 330, 897-902.
[Macdonald 2002] Macdonald, S.J.; Dowle, M.D.; Harrison, L.A.; Clarke, G.D.; Inglis, G.G.; Johnson, M.R.; Shah, P.; Smith, R.A.; Amour, A.; Fleetwood, G.; Humphreys, D.C.; Molloy, C.R.; Dixon, M.; Godward, R.E.; Wonacott, A.J.; Singh, O.M.; Hodgson, S.T.; Hardy, G.W. Discovery of further pyrrolidine trans-lactams as inhibitors of human neutrophil elastase (HNE) with potential as development candidates and the crystal structure of HNE complexed with an inhibitor (GW475151) (2002), J. Med. Chem., 45, 3878-3890.
[Kapui 2003] Kapui, Z.; Varga, M.; Urban-Szabo, K.; Mikus, E.; Szabo, T.; Szeredi, J.; Batori, S.; Finance, O.; Aranyi, P. Biochemical and pharmacological characterization of 2-(9-(2-piperidinoethoxy)-4-oxo-4H-pyrido[1,2-a]pyrimidin-2-yloxymethyl)-4 -(1-methylethyl)-6-methoxy-1,2-benzisothiazol-3(2H)-one-1,1-dioxide (SSR69071), a novel, orally active elastase inhibitor (2003), J. Pharmacol. Exp. Ther., 305, 451-459.
[Kawamura 2002] Kawamura, T.; Okada, N.; Okada, H. Elastase from activated human neutrophils activates procarboxypeptidase R (2002), Microbiol. Immunol., 46, 225-230.
[Edwards 1994] Edwards, P.D.; Bernstein, P.R. Synthetic inhibitors of elastase (1994), Med. Res. Rev., 14, 127-194.
[Veale 1997] Veale, C.A.; Bernstein, P.R.; Bohnert, C.M.; Brown, F.J.; Bryant, C.; Damewood, J.R., Jr.; Earley, R.; Feeney, S.W.; Edwards, P.D.; Gomes, B.; Hulsizer, J.M.; Kosmider, B.J.; Krell, R.D.; Moore, G.; Salcedo, T.W.; Shaw, A.; Silberstein, D.S.; Steelman, G.B.; Stein, M.; Strimpler, A.; Thomas, R.M.; Vacek, E.P.; Williams, J.C.; Wolanin, D.J.; Woolson, S. Orally active trifluoromethyl ketone inhibitors of human leukocyte elastase (1997), J. Med. Chem., 40, 3173-3181.
[Wei 1988] Wei, A.Z.; Mayr, I.; Bode, W. The refined 2.3 A crystal structure of human leukocyte elastase in a complex with a valine chloromethyl ketone inhibitor (1988), FEBS Lett., 234, 367-373.
[Szardenings 1995] Szardenings, M.; Vasel, B.; Hecht, H.J.; Collins, J.; Schomburg, D. Highly effective protease inhibitors from variants of human pancreatic secretory trypsin inhibitor (hPSTI): an assessment of 3-D structure-based protein design (1995), Protein Eng., 8, 45-52.
[Jackson 1995] Jackson, D.S.; Brown, A.D.; Schaeper, R.J.; Powers, J.C. A kinetic study of the hydrolysis of the N-tosylalanine ester of 3-hydroxy-5-phenylpyrrole and related compounds by human leukocyte elastase (1995), Arch. Biochem. Biophys., 323, 108-114.
[Balduyck 1993] Balduyck, M.; Piva, F.; Mizon, C.; Maes, P.; Malki, N.; Gressier, B.; Michalski, C.; Mizon, J. Human leucocyte elastase (HLE) preferentially cleaves the heavy chain H2 of inter-alpha-trypsin inhibitor (ITI) (1993), Biol. Chem. Hoppe-Seyler, 374, 895-901.
[Eckle 1991] Eckle, I.; Seitz, R.; Egbring, R.; Kolb, G.; Havemann, K. Protein C degradation in vitro by neutrophil elastase (1991), Biol. Chem. Hoppe-Seyler, 372, 1007-1013.
[Sinha 1987] Sinha, S.; Watorek, W.; Karr, S.; Giles, J.; Bode, W.; Travis, J. Primary structure of human neutrophil elastase (1987), Proc. Natl. Acad. Sci. USA, 84, 2228-2232.
[Navia 1989] Navia, M.A.; McKeever, B.M.; Springer, J.P.; Lin, T.Y.; Williams, H.R.; Fluder, E.M.; Dorn, C.P.; Hoogsteen, K. Structure of human neutrophil elastase in complex with a peptide chloromethyl ketone inhibitor at 1.84-A resolution (1989), Proc. Natl. Acad. Sci. USA, 86, 7-11.
[Okada 1990] Okada, Y.; Tsuboi, S.; Tsuda, Y.; Nagamatsu, Y.; Yamamoto, J. Synthesis of a trihexacontapeptide corresponding to the sequence 8-70 of eglin c and studies on the relationship between the structure and the inhibitory activity against human leukocyte elastase, cathepsin G and alpha-chymotrypsin (1990), FEBS Lett., 272, 113-116.
[Bode 1986] Bode, W.; Wei, A.Z.; Huber, R.; Meyer, E.; Travis, J.; Neumann, S. X-ray crystal structure of the complex of human leukocyte elastase (PMN elastase) and the third domain of the turkey ovomucoid inhibitor (1986), EMBO J., 5, 2453-2458.
[Baici 1990b] Baici, A.; Pelloso, R.; Horler, D. The kinetic mechanism of inhibition of human leukocyte elastase by MR889, a new cyclic thiolic compound (1990), Biochem. Pharmacol., 39, 919-924.
[Stein 1987] Stein, R.L.; Strimpler, A.M.; Hori, H.; Powers, J.C. Catalysis by human leukocyte elastase: mechanistic insights into specificity requirements (1987), Biochemistry, 26, 1301-1305.
[Ying 1993] Ying, Q.L.; Simon, S.R. Kinetics of the inhibition of human leukocyte elastase by elafin, a 6-kilodalton elastase-specific inhibitor from human skin (1993), Biochemistry, 32, 1866-1874.
[Heinz 1989] Heinz, D.W.; Liersch, M.; Grutter, M.G. Crystallization of human leukocyte elastase with its inhibitor Pro44-eglin c (1989), J. Mol. Biol., 207, 641-642.
[Ying 1996] Ying, Q.L.; Kemme, M.; Simon, S.R. Alginate, the slime exopolysaccharide of Pseudomonas aeruginosa, binds human leukocyte elastase, retards inhibition by alpha 1-proteinase inhibitor, and accelerates inhibition by secretory leukoprotease inhibitor (1996), Am. J. Respir. Cell Mol. Biol., 15, 283-291.
[Korkmaz 2004] Korkmaz, B.; Attucci, S.; Moreau, T.; Godat, E.; Juliano, L.; Gauthier, F. Design and use of highly specific substrates of neutrophil elastase and proteinase 3 (2004), Am. J. Respir. Cell Mol. Biol., 30, 801-807.
[Nakao 1987] Nakao, A.; Partis, R.A.; Jung, G.P.; Mueller, R.A. SC-39026, a specific human neutrophil elastase inhibitor (1987), Biochem. Biophys. Res. Commun., 147, 666-674.
[Redini 1988] Redini, F.; Tixier, J.M.; Petitou, M.; Choay, J.; Robert, L.; Hornebeck, W. Inhibition of leucocyte elastase by heparin and its derivatives (1988), Biochem. J., 252, 515-519.
[Sissi 2006] Sissi, C.; Lucatello, L.; Naggi, A.; Torri, G.; Palumbo, M. Interactions of low-molecular-weight semi-synthetic sulfated heparins with human leukocyte elastase and human Cathepsin G (2006), Biochem. Pharmacol., 71, 287-293.
[Doring 1986] Doring, G.; Goldstein, W.; Botzenhart, K.; Kharazmi, A.; Schiotz, P.O.; Hoiby, N.; Dasgupta, M. Elastase from polymorphonuclear leucocytes: a regulatory enzyme in immune complex disease (1986), Clin. Exp. Immunol., 64, 597-605.
[Zani 2004] Zani, M.L.; Nobar, S.M.; Lacour, S.A.; Lemoine, S.; Boudier, C.; Bieth, J.G.; Moreau, T. Kinetics of the inhibition of neutrophil proteinases by recombinant elafin and pre-elafin (trappin-2) expressed in Pichia pastoris (2004), Eur. J. Biochem., 271, 2370-2378.
[Sommerhoff 1991] Sommerhoff, C.P.; Krell, R.D.; Williams, J.L.; Gomes, B.C.; Strimpler, A.M.; Nadel, J.A. Inhibition of human neutrophil elastase by ICI 200,355 (1991), Eur. J. Pharmacol., 193, 153-158.
[Jones 2002] Jones, A.; Elphick, H.; Pettitt, E.; Everard, M.L.; Evans, G.S. Colistin stimulates the activity of neutrophil elastase and Pseudomonas aeruginosa elastase (2002), Eur. Respir. J., 19, 1136-1141.
[Tralau 2004] Tralau, T.; Meyer-Hoffert, U.; Schroeder, J.M.; Wiedow, O. Human leukocyte elastase and cathepsin G are specific inhibitors of C5a-dependent neutrophil enzyme release and chemotaxis (2004), Exp. Dermatol., 13, 316-325.
[Poncz 1988] Poncz, L.; Jentoft, N.; Ho, M.C.; Dearborn, D.G. Kinetics of proteolysis of hog gastric mucin by human neutrophil elastase and by Pseudomonas aeruginosa elastase (1988), Infect. Immun., 56, 703-704.
[Potempa 1988] Potempa, J.; Dubin, A.; Watorek, W.; Travis, J. An elastase inhibitor from equine leukocyte cytosol belongs to the serpin superfamily. Further characterization and amino acid sequence of the reactive center (1988), J. Biol. Chem., 263, 7364-7369.
[Doring 1995] Doring, G.; Frank, F.; Boudier, C.; Herbert, S.; Fleischer, B.; Bellon, G. Cleavage of lymphocyte surface antigens CD2, CD4, and CD8 by polymorphonuclear leukocyte elastase and cathepsin G in patients with cystic fibrosis (1995), J. Immunol., 154, 4842-4850.
[Uejima 1993] Uejima, Y.; Kokubo, M.; Oshida, J.; Kawabata, H.; Kato, Y.; Fujii, K. 5-Methyl-4H-3,1-benzoxazin-4-one derivatives: specific inhibitors of human leukocyte elastase (1993), J. Pharmacol. Exp. Ther., 265, 516-523.
[Rees 1997] Rees, D.D.; Brain, J.D.; Wohl, M.E.; Humes, J.L.; Mumford, R.A. Inhibition of neutrophil elastase in CF sputum by L-658,758 (1997), J. Pharmacol. Exp. Ther., 283, 1201-1206.
[Wei 2004] Wei, L.; Lai, Z.; Gan, X.; Alliston, K.R.; Zhong, J.; Epp, J.B.; Tu, J.; Perera, A.B.; Van Stipdonk, M.; Groutas, W.C. Mechanism-based inactivation of human leukocyte elastase via an enzyme-induced sulfonamide fragmentation process (2004), Arch. Biochem. Biophys., 429, 60-70.
[Beyer 2005] Beyer, G.; Melzig, M.F. Effects of propolis on hypoxanthine-xanthine oxidase-induced toxicity in cultivated human cells and on neutrophil elastase activity (2005), Biol. Pharm. Bull., 28, 1183-1186.
[Shao 2005] Shao, M.X.; Nadel, J.A. Neutrophil elastase induces MUC5AC mucin production in human airway epithelial cells via a cascade involving protein kinase C, reactive oxygen species, and TNF-alpha-converting enzyme (2005), J. Immunol., 175, 4009-4016.
[Meyer-Hoffert 2004] Meyer-Hoffert, U.; Wingertszahn, J.; Wiedow, O. Human leukocyte elastase induces keratinocyte proliferation by epidermal growth factor receptor activation (2004), J. Invest. Dermatol., 123, 338-345.
[Maffia 2007] Maffia, P.C.; Zittermann, S.E.; Scimone, M.L.; Tateosian, N.; Amiano, N.; Guerrieri, D.; Lutzky, V.; Rosso, D.; Romeo, H.E.; Garcia, V.E.; Issekutz, A.C.; Chuluyan, H.E. Neutrophil elastase converts human immature dendritic cells into transforming growth factor-beta1-secreting cells and reduces allostimulatory ability (2007), Am. J. Pathol., 171, 928-937.
[Roghanian 2006] Roghanian, A.; Drost, E.M.; MacNee, W.; Howie, S.E.; Sallenave, J.M. Inflammatory lung secretions inhibit dendritic cell maturation and function via neutrophil elastase (2006), Am. J. Respir. Crit. Care Med., 174, 1189-1198.
[Rescher 2006] Rescher, U.; Goebeler, V.; Wilbers, A.; Gerke, V. Proteolytic cleavage of annexin 1 by human leukocyte elastase (2006), Biochim. Biophys. Acta, 1763, 1320-1324.
[Lombard 2006] Lombard, C.; Arzel, L.; Bouchu, D.; Wallach, J.; Saulnier, J. Human leukocyte elastase hydrolysis of peptides derived from human elastin exon 24 (2006), Biochimie, 88, 1915-1921.
[Schietroma 2007] Schietroma, M.; Carlei, F.; Cappelli, S.; Pescosolido, A.; Lygidakis, N.J.; Amicucci, G. Effects of cholecystectomy (laparoscopic versus open) on PMN-elastase (2007), Hepatogastroenterology, 54, 342-345.
[Thusberg 2006] Thusberg, J.; Vihinen, M. Bioinformatic analysis of protein structure-function relationships: case study of leukocyte elastase (ELA2) missense mutations (2006), Hum. Mutat., 27, 1230-1243.
[Sonawane 2006] Sonawane, A.; Jyot, J.; During, R.; Ramphal, R. Neutrophil elastase an innate immunity effector molecule represses flagellin transcription in Pseudomonas aeruginosa (2006), Infect. Immun., 74, 6682 - 6689.
[Campbell 2007] Campbell, E.J.; Owen, C.A. The sulfate groups of chondroitin sulfate- and heparan sulfate-containing proteoglycans in neutrophil plasma membranes are novel binding sites for human leukocyte elastase and cathepsin G (2007), J. Biol. Chem., 282, 14645-14654.
[Dell'Aica 2006] Dell'Aica, I.; Sartor, L.; Galletti, P.; Giacomini, D.; Quintavalla, A.; Calabrese, F.; Giacometti, C.; Brunetta, E.; Piazza, F.; Agostini, C.; Garbisa, S. Inhibition of leukocyte elastase, polymorphonuclear chemoinvasion, and inflammation-triggered pulmonary fibrosis by a 4-alkyliden-beta-lactam with a galloyl moiety (2006), J. Pharmacol. Exp. Ther., 316, 539-546.
[Santagati 2007] Santagati, N.A.; Salerno, L.; Di Giacomo, C.; Vanella, L.; Ronsisvalle, S. Inhibition of human leukocyte elastase by novel thieno-1,3-oxazin-4-ones and thieno-1,3-thioxazin-4-ones (2007), Lett. Drug Des. Discov., 4, 386-393.
[Woods 2005] Woods, D.E.; Cantin, A.; Cooley, J.; Kenney, D.M.; Remold-O'Donnell, E. Aerosol treatment with MNEI suppresses bacterial proliferation in a model of chronic Pseudomonas aeruginosa lung infection (2005), Pediatr. Pulmonol., 39, 141-149.
[Attucci 2006] Attucci, S.; Gauthier, A.; Korkmaz, B.; Delepine, P.; Martino, M.F.; Saudubray, F.; Diot, P.; Gauthier, F. EPI-hNE4, a proteolysis-resistant inhibitor of human neutrophil elastase and potential anti-inflammatory drug for treating cystic fibrosis (2006), J. Pharmacol. Exp. Ther., 318, 803-809.
[Chan 2009] Chan, S.C.; Leung, V.O.; Ip, M.S.; Shum, D.K. Shed syndecan-1 restricts neutrophil elastase from alpha1-antitrypsin in neutrophilic airway inflammation (2009), Am. J. Respir. Cell Mol. Biol., 41, 620-628.
[Padron-Barthe 2008] Padron-Barthe, L.; Courta, J.; Lepretre, C.; Nagbou, A.; Torriglia, A. Leukocyte Elastase Inhibitor, the precursor of L-DNase II, inhibits apoptosis by interfering with caspase-8 activation (2008), Biochim. Biophys. Acta, 1783, 1755-1766.
[Kaellquist 2008] Kaellquist, L.; Hansson, M.; Persson, A.M.; Janssen, H.; Calafat, J.; Tapper, H.; Olsson, I. The tetraspanin CD63 is involved in granule targeting of neutrophil elastase (2008), Blood, 112, 3444-3454.
[Alla 2008] Alla, V.; Kashyap, A.; Gregor, S.; Theobald, M.; Heid, H.; Galle, P.R.; Strand, D.; Strand, S. Human leukocyte elastase counteracts matrix metalloproteinase-7 induced apoptosis resistance of tumor cells (2008), Cancer Lett., 268, 331-339.
[Mehner 2008] Mehner, C.; Mueller, D.; Kehraus, S.; Hautmann, S.; Guetschow, M.; Koenig, G.M. New peptolides from the cyanobacterium Nostoc insulare as selective and potent inhibitors of human leukocyte elastase (2008), ChemBioChem, 9, 2692-2703.
[de Lange 2009] de Lange, T.E.; Simsek, S.; Kramer, M.H.; Nanayakkara, P.W. A case of cocaine-induced panhypopituitarism with human neutrophil elastase-specific anti-neutrophil cytoplasmic antibodies (2009), Eur. J. Endocrinol., 160, 499-502.
[Kelly 2008] Kelly, E.; Greene, C.M.; McElvaney, N.G. Targeting neutrophil elastase in cystic fibrosis (2008), Expert Opin. Ther. Targets, 12, 145-157.
[Henriksen 2008] Henriksen, P.A.; Sallenave, J.M. Human neutrophil elastase: mediator and therapeutic target in atherosclerosis (2008), Int. J. Biochem. Cell Biol., 40, 1095-1100.
[Lepretre 2009a] Lepretre, C.; Scovassi, A.I.; Shah, G.M.; Torriglia, A. Regulation of poly(ADP-ribose) polymerase-1 functions by leukocyte elastase inhibitor/LEI-derived DNase II during caspase-independent apoptosis (2009), Int. J. Biochem. Cell Biol., 41, 1046-1054.
[Roghanian 2008] Roghanian, A.; Sallenave, J.M. Neutrophil elastase (NE) and NE inhibitors: canonical and noncanonical functions in lung chronic inflammatory diseases (cystic fibrosis and chronic obstructive pulmonary disease) (2008), J. Aerosol Med. Pulm. Drug Deliv., 21, 125-144.
[Nishiyama 2008] Nishiyama, T. Changes in polymorphonuclear leukocyte elastase concentrations and hemolysis parameters in patients transfused with different blood preparations, and in the blood preparations themselves (2008), J. Anesth., 22, 117-124.
[Toyama 2008] Toyama, S.; Hatori, F.; Shimizu, A.; Takagi, T. A neutrophil elastase inhibitor, sivelestat, improved respiratory and cardiac function in pediatric cardiovascular surgery with cardiopulmonary bypass (2008), J. Anesth., 22, 341-346.
[Guyot 2008] Guyot, N.; Butler, M.W.; McNally, P.; Weldon, S.; Greene, C.M.; Levine, R.L.; ONeill, S.J.; Taggart, C.C.; McElvaney, N.G. Elafin, an elastase-specific inhibitor, is cleaved by its cognate enzyme neutrophil elastase in sputum from individuals with cystic fibrosis (2008), J. Biol. Chem., 283, 32377-32385.
[Huang 2008] Huang, W.; Yamamoto, Y.; Li, Y.; Dou, D.; Alliston, K.R.; Hanzlik, R.P.; Williams, T.D.; Groutas, W.C. X-ray snapshot of the mechanism of inactivation of human neutrophil elastase by 1,2,5-thiadiazolidin-3-one 1,1-dioxide derivatives (2008), J. Med. Chem., 51, 2003-2008.
[Averhoff 2008] Averhoff, P.; Kolbe, M.; Zychlinsky, A.; Weinrauch, Y. Single residue determines the specificity of neutrophil elastase for Shigella virulence factors (2008), J. Mol. Biol., 377, 1053-1066.
[Ujiie 2008] Ujiie, Y.; Shimada, A.; Komatsu, K.; Gomi, K.; Oida, S.; Arai, T.; Fukae, M. Degradation of noncollagenous components by neutrophil elastase reduces the mechanical strength of rat periodontal ligament (2008), J. Periodont. Res., 43, 22-31.
[Koizumi 2008] Koizumi, M.; Fujino, A.; Fukushima, K.; Kamimura, T.; Takimoto-Kamimura, M. Complex of human neutrophil elastase with 1/2SLPI (2008), J. Synchrotron Radiat., 15, 308-311.
[Goulet 2008] Goulet, B.; Markovic, Y.; Leduy, L.; Nepveu, A. Proteolytic processing of cut homeobox 1 by neutrophil elastase in the MV4;11 myeloid leukemia cell line (2008), Mol. Cancer Res., 6, 644-653.
[Matsuoka 2008] Matsuoka, T.; Jin, E.; Tachihara, A.; Ghazizadeh, M.; Nakajima, A.; Yoshino, S.; Katayama, Y.; Kawanami, O. Induction of pulmonary thromboembolism by neutrophil elastase in collagen-induced arthritis mice and effect of recombinant human soluble thrombomodulin (2008), Pathobiology, 75, 295-305.
[Ekenaes 2008] Ekenaes, C.; Zebrowska, A.; Schuler, B.; Vrede, T.; Andreasen, K.; Backlund, A.; Merfort, I.; Bohlin, L. Screening for anti-inflammatory activity of 12 Arnica (Asteraceae) species assessed by inhibition of NF-kappaB and release of human neutrophil elastase (2008), Planta Med., 74, 1789-1794.
[Wang 2009] Wang, Z.; Chen, F.; Zhai, R.; Zhang, L.; Su, L.; Lin, X.; Thompson, T.; Christiani, D.C. Plasma neutrophil elastase and elafin imbalance is associated with acute respiratory distress syndrome (ARDS) development (2009), PLoS ONE, 4, e4380.
[Sullivan 2008] Sullivan, A.L.; Dafforn, T.; Hiemstra, P.S.; Stockley, R.A. Neutrophil elastase reduces secretion of secretory leukoproteinase inhibitor (SLPI) by lung epithelial cells: role of charge of the proteinase-inhibitor complex (2008), Respir. Res., 9, 60.
[Hashimoto 2008] Hashimoto, S.; Okayama, Y.; Shime, N.; Kimura, A.; Funakoshi, Y.; Kawabata, K.; Ishizaka, A.; Amaya, F. Neutrophil elastase activity in acute lung injury and respiratory distress syndrome (2008), Respirology, 13, 581-584.
[Arakawa 2008] Arakawa, N.S.; Schorr, K.; Ambrosio, S.R.; Merfort, I.; Da Costa, F.B. Further sesquiterpene lactones from Viguiera robusta and the potential anti-inflammatory activity of a heliangolide: inhibition of human neutrophil elastase release (2008), Z. Naturforsch. C, 63, 533-538.
[Suzuki 2009] Suzuki, T.; Yamashita, C.; Zemans, R.L.; Briones, N.; Van Linden, A.; Downey, G.P. Leukocyte elastase induces lung epithelial apoptosis via a PAR-1-, NF-kappaB-, and p53-dependent pathway (2009), Am. J. Respir. Cell Mol. Biol., 41, 742-755.
[Lepretre 2009b] Lepretre, C.; Sidoli, G.; Scovassi, A.I.; Torriglia, A. Leukocyte elastase inhibitor: a new regulator of PARP-1 (2009), Ann. N. Y. Acad. Sci., 1171, 25-31.
[Aimetti 2009] Aimetti, A.A.; Tibbitt, M.W.; Anseth, K.S. Human neutrophil elastase responsive delivery from poly(ethylene glycol) hydrogels (2009), Biomacromolecules, 10, 1484-1489.
[Shreder 2009] Shreder, K.R.; Cajica, J.; Du, L.; Fraser, A.; Hu, Y.; Kohno, Y.; Lin, E.C.; Liu, S.J.; Okerberg, E.; Pham, L.; Wu, J.; Kozarich, J.W. Synthesis and optimization of 2-pyridin-3-yl-benzo[d][1,3]oxazin-4-one based inhibitors of human neutrophil elastase (2009), Bioorg. Med. Chem. Lett., 19, 4743-4746.
[Xu 2010] Xu, G.H.; Kim, Y.H.; Chi, S.W.; Choo, S.J.; Ryoo, I.J.; Ahn, J.S.; Yoo, I.D. Evaluation of human neutrophil elastase inhibitory effect of iridoid glycosides from Hedyotis diffusa (2010), Bioorg. Med. Chem. Lett., 20, 513-515.
[Inoue 2009] Inoue, Y.; Omodani, T.; Shiratake, R.; Okazaki, H.; Kuromiya, A.; Kubo, T.; Sato, F. Development of a highly water-soluble peptide-based human neutrophil elastase inhibitor; AE-3763 for treatment of acute organ injury (2009), Bioorg. Med. Chem., 17, 7477-7486.
[Skokowa 2009] Skokowa, J.; Fobiwe, J.P.; Dan, L.; Thakur, B.K.; Welte, K. Neutrophil elastase is severely down-regulated in severe congenital neutropenia independent of ELA2 or HAX1 mutations but dependent on LEF-1 (2009), Blood, 114, 3044-3051.
[Gruber 2010] Gruber, R.; Nadir, J.; Haas, R. Neutrophil elastase activity and concentrations of interleukin1-beta in crevicular fluid after immediate replacement and immediate loading of implants (2010), Br. J. Oral Maxillofac. Surg., 48, 228-231.
[Ewen 2010] Ewen, D.; Clarke, S.L.; Smith, J.R.; Berger, C.; Salmon, G.; Trevethick, M.; Shute, J.K. The role of protease-activated receptors PAR-1 and PAR-2 in the repair of 16HBE 14o(-) epithelial cell monolayers in vitro (2010), Clin. Exp. Allergy, 40, 435-449.
[Fischer 2009] Fischer, B.M.; Domowicz, D.A.; Zheng, S.; Carter, J.L.; McElvaney, N.G.; Taggart, C.; Lehmann, J.R.; Voynow, J.A.; Ghio, A.J. Neutrophil elastase increases airway epithelial nonheme iron levels (2009), Clin. Transl. Sci., 2, 333-339.
[Kawahara 2010] Kawahara, Y.; Ninomiya, I.; Fujimura, T.; Funaki, H.; Nakagawara, H.; Takamura, H.; Oyama, K.; Tajima, H.; Fushida, S.; Inaba, H.; Kayahara, M. Prospective randomized controlled study on the effects of perioperative administration of a neutrophil elastase inhibitor to patients undergoing video-assisted thoracoscopic surgery for thoracic esophageal cancer (2010), Dis. Esophagus, 23, 329-339.
[Kobayashi 2010] Kobayashi, M.; Irinoda, T.; Akiyama, Y.; Meguro, E.; Hayakawa, Y.; Funato, O.; Takagane, A. Effect of a selective neutrophil elastase inhibitor on early recovery from body water imbalance after transthoracic esophagectomy (2010), Dis. Esophagus, 23, 565-571.
[Hsieh 2010] Hsieh, P.W.; Yu, H.P.; Chang, Y.J.; Hwang, T.L. Synthesis and evaluation of benzoxazinone derivatives on activity of human neutrophil elastase and on hemorrhagic shock-induced lung injury in rats (2010), Eur. J. Med. Chem., 45, 3111-3115.
[Hajjar 2010] Hajjar, E.; Broemstrup, T.; Kantari, C.; Witko-Sarsat, V.; Reuter, N. Structures of human proteinase 3 and neutrophil elastase - so similar yet so different (2010), FEBS J., 277, 2238-2254.
[Ikegame 2010] Ikegame, Y.; Yamashita, K.; Hayashi, S.I.; Yoshimura, S.I.; Nakashima, S.; Iwama, T. Neutrophil elastase inhibitor prevents ischemic brain damage via reduction of vasogenic edema (2010), Hypertens. Res., 33, 703-707.
[Duvoix 2010] Duvoix, A.; Mackay, R.M.; Henderson, N.; McGreal, E.; Postle, A.; Reid, K.; Clark, H. Physiological concentration of calcium inhibits elastase-induced cleavage of a functional recombinant fragment of surfactant protein D (2010), Immunobiology, 216, 72-79.
[Fujii 2010] Fujii, M.; Miyagi, Y.; Bessho, R.; Nitta, T.; Ochi, M.; Shimizu, K. Effect of a neutrophil elastase inhibitor on acute lung injury after cardiopulmonary bypass (2010), Interact. Cardiovasc. Thorac. Surg., 10, 859-862.
[Abe 2009] Abe, T.; Usui, A.; Oshima, H.; Akita, T.; Ueda, Y. A pilot randomized study of the neutrophil elastase inhibitor, Sivelestat, in patients undergoing cardiac surgery (2009), Interact. Cardiovasc. Thorac. Surg., 9, 236-240.
[Ho 2009] Ho, S.C.; Lee, K.Y.; Chan, Y.F.; Kuo, L.W.; Ito, K.; Adcock, I.M.; Chen, B.C.; Sheu, J.R.; Lin, C.H.; Kuo, H.P. Neutrophil elastase represses IL-8/CXCL8 synthesis in human airway smooth muscle cells through induction of NF-kappa B repressing factor (2009), J. Immunol., 183, 411-420.
[Weldon 2009] Weldon, S.; McNally, P.; McElvaney, N.G.; Elborn, J.S.; McAuley, D.F.; Wartelle, J.; Belaaouaj, A.; Levine, R.L.; Taggart, C.C. Decreased levels of secretory leucoprotease inhibitor in the Pseudomonas-infected cystic fibrosis lung are due to neutrophil elastase degradation (2009), J. Immunol., 183, 8148-8156.
[Piper 2010] Piper, M.G.; Massullo, P.R.; Loveland, M.; Druhan, L.J.; Kindwall-Keller, T.L.; Ai, J.; Copelan, A.; Avalos, B.R. Neutrophil elastase downmodulates native G-CSFR expression and granulocyte-macrophage colony formation (2010), J. Inflamm., 7, 5.
[Thongyoo 2009] Thongyoo, P.; Bonomelli, C.; Leatherbarrow, R.J.; Tate, E.W. Potent inhibitors of beta-tryptase and human leukocyte elastase based on the MCoTI-II scaffold (2009), J. Med. Chem., 52, 6197-6200.
[Mulchande 2010] Mulchande, J.; Oliveira, R.; Carrasco, M.; Gouveia, L.; Guedes, R.C.; Iley, J.; Moreira, R. 4-Oxo-beta-lactams (azetidine-2,4-diones) are potent and selective inhibitors of human leukocyte elastase (2010), J. Med. Chem., 53, 241-253.
[Kim 2009] Kim, Y.H.; Ryoo, I.J.; Choo, S.J.; Xu, G.H.; Lee, S.; Seok, S.J.; Bae, K.; Yoo, I.D. Clitocybin D, a novel human neutrophil elastase inhibitor from the culture broth of Clitocybe aurantiaca (2009), J. Microbiol. Biotechnol., 19, 1139-1141.
[Hayashi 2010] Hayashi, M.; Oya, A.; Miyake, H.; Nakai, A.; Takeshita, T. Effect of urinary trypsin inhibitor on preterm labor with high granulocyte elastase concentration in cervical secretions (2010), J. Nippon Med. Sch., 77, 80-85.
[Braun 2010] Braun, B.C.; Meyer, H.A.; Reetz, A.; Fuhrmann, U.; Koehrle, J. Effect of mutations of the human serpin protein corticosteroid-binding globulin on cortisol-binding, thermal and protease sensitivity (2010), J. Steroid Biochem. Mol. Biol., 120, 30-37.
[Salipante 2009] Salipante, S.J.; Rojas, M.E.; Korkmaz, B.; Duan, Z.; Wechsler, J.; Benson, K.F.; Person, R.E.; Grimes, H.L.; Horwitz, M.S. Contributions to neutropenia from PFAAP5 (N4BP2L2), a novel protein mediating transcriptional repressor cooperation between Gfi1 and neutrophil elastase (2009), Mol. Cell. Biol., 29, 4394-4405.
[Jackson 2010] Jackson, P.L.; Xu, X.; Wilson, L.; Weathington, N.M.; Clancy, J.P.; Blalock, J.E.; Gaggar, A. Human neutrophil elastase-mediated cleavage sites of MMP-9 and TIMP-1: implications to cystic fibrosis proteolytic dysfunction (2010), Mol. Med., 16, 159-166.
[Zynek-Litwin 2010] Zynek-Litwin, M.; Kuzniar, J.; Marchewka, Z.; Kopec, W.; Kusztal,M.; Patrzalek, D.; Biecek, P.; Klinger, M. Plasma and urine leukocyte elastase-alpha1 protease inhibitor complex as a marker of early and long-term kidney graft function (2010), Nephrol. Dial. Transplant., 25, 2346-2351.
[Topic 2011] Topic, A.; Ljujic, M.; Nikolic, A.; Petrovic-Stanojevic, N.; Dopudja-Pantic, V.; Mitic-Milikic, M.; Radojkovic, D. Alpha-1-antitrypsin phenotypes and neutrophil elastase gene promoter polymorphisms in lung cancer (2011), Pathol. Oncol. Res., 17, 75-80.
[Sienczyk 2011] Sienczyk, M.; Winiarski, L.; Kasperkiewicz, P.; Psurski, M.; Wietrzyk, J.; Oleksyszyn, J. Simple phosphonic inhibitors of human neutrophil elastase (2011), Bioorg. Med. Chem. Lett., 21, 1310-1314.
[Dou 2010] Dou, D.; He, G.; Kuang, R.; Fu, Q.; Venkataraman, R.; Groutas, W.C. Effects of structure on inhibitory activity in a series of mechanism-based inhibitors of human neutrophil elastase (2010), Bioorg. Med. Chem., 18, 6646-6650.
[Crocetti 2011] Crocetti, L.; Giovannoni, M.P.; Schepetkin, I.A.; Quinn, M.T.; Khlebnikov, A.I.; Cilibrizzi, A.; Piaz, V.D.; Graziano, A.; Vergelli, C. Design, synthesis and evaluation of N-benzoylindazole derivatives and analogues as inhibitors of human neutrophil elastase (2011), Bioorg. Med. Chem., 19, 4460-4472.
[Ramachandran 2011] Ramachandran, R.; Mihara, K.; Chung, H.; Renaux, B.; Lau, C.S.; Muruve, D.A.; DeFea, K.A.; Bouvier, M.; Hollenberg, M.D. Neutrophil elastase acts as a biased agonist for proteinase-activated receptor-2 (PAR2) (2011), J. Biol. Chem., 286, 24638-24648.
[Papayannopoulos 2010] Papayannopoulos, V.; Metzler, K.D.; Hakkim, A.; Zychlinsky, A. Neutrophil elastase and myeloperoxidase regulate the formation of neutrophil extracellular traps (2010), J. Cell Biol., 191, 677-691.
[Estacio 2011] Estacio, S.G.; Moreira, R.; Guedes, R.C. Characterizing the dynamics and ligand-specific interactions in the human leukocyte elastase through molecular dynamics simulations (2011), J. Chem. Inf. Model., 51, 1690-1702.
[Hansen 2011] Hansen, G.; Gielen-Haertwig, H.; Reinemer, P.; Schomburg, D.; Harrenga, A.; Niefind, K. Unexpected active-site flexibility in the structure of human neutrophil elastase in complex with a new dihydropyrimidone inhibitor (2011), J. Mol. Biol., 409, 681-691.
[Nogami 2011] Nogami, K.; Ogiwara, K.; Matsumoto, T.; Nishiya, K.; Takeyama, M.; Shima, M. Mechanisms of human neutrophil elastase-catalysed inactivation of factor VIII(a) (2011), Thromb. Haemost., 105, 968-980.
[Madoiwa 2011] Madoiwa, S.; Tanaka, H.; Nagahama, Y.; Dokai, M.; Kashiwakura, Y.; Ishiwata, A.; Sakata, A.; Yasumoto, A.; Ohmori, T.; Mimuro, J.; Sakata, Y. Degradation of cross-linked fibrin by leukocyte elastase as alternative pathway for plasmin-mediated fibrinolysis in sepsis-induced disseminated intravascular coagulation (2011), Thromb. Res., 127, 349-355.
[Dokai 2011] Dokai, M.; Madoiwa, S.; Yasumoto, A.; Kashiwakura, Y.; Ishiwata, A.; Sakata, A.; Makino, N.; Ohmori, T.; Mimuro, J.; Sakata, Y. Local regulation of neutrophil elastase activity by endogenous alpha1-antitrypsin in lipopolysaccharide-primed hematological cells (2011), Thromb. Res., 128, 283-292.
[Collins 1990] Collins, J.; Szardenings, M.; Maywald, F.; Bl๖cker, H.; Frank, R.; Hecht, H.J.; Vasel, B.; Schomburg, D.; Fink, E.; Fritz, H. Human leukocyte elastase inhibitors: designed variants of human pancreatic secretory trypsin inhibitor (hPSTI) (1990), Biol. Chem. Hoppe-Seyler, 371, 29-36.
[Ungurs 2014] Ungurs, M.J.; Sinden, N.J.; Stockley, R.A. Progranulin is a substrate for neutrophil-elastase and proteinase-3 in the airway and its concentration correlates with mediators of airway inflammation in COPD (2014), Am. J. Physiol. Lung Cell Mol. Physiol., 306, L80-L87.
[Popow-Stellmaszyk 2013] Popow-Stellmaszyk, J.; Wysocka, M.; Lesner, A.; Korkmaz, B.; Rolka, K. A new proteinase 3 substrate with improved selectivity over human neutrophil elastase (2013), Anal. Biochem., 442, 75-82.
[Lee 2013] Lee, H.H.; Sung, M.H. The neutrophil elastase mutant affects viability and differentiation of the human monocytic THP-1 cell (2013), Cell Biochem. Funct., 31, 305-311.
[Schmelzer 2012] Schmelzer, C.E.; Jung, M.C.; Wohlrab, J.; Neubert, R.H.; Heinz, A. Does human leukocyte elastase degrade intact skin elastin? (2012), FEBS J., 279, 4191-4200.
[Lee 2012] Lee, I.; Bae, K.; Kuk Yoo, J.; Ryoo, I.; Kim, B.; Seog Ahn, J.; Yoo, I. Inhibition of human neutrophil elastase by ergosterol derivatives from the mycelium of Phellinus linteus (2012), J. Antibiot., 65, 437-440.
[Gregory 2015] Gregory, A.D.; Kliment, C.R.; Metz, H.E.; Kim, K.H.; Kargl, J.; Agostini, B.A.; Crum, L.T.; Oczypok, E.A.; Oury, T.A.; Houghton, A.M. Neutrophil elastase promotes myofibroblast differentiation in lung fibrosis (2015), J. Leukoc. Biol., 98, 143-152.
[Pivetta 2014] Pivetta, E.; Danussi, C.; Wassermann, B.; Modica, T.M.; Del Bel Belluz, L.; Canzonieri, V.; Colombatti, A.; Spessotto, P. Neutrophil elastase-dependent cleavage compromises the tumor suppressor role of EMILIN1 (2014), Matrix Biol., 34, 22-32.
[Huang 2015] Huang, G.; Feng, L.; Liu, B.; He, Y.; Li, Y.; Chen, Y. Synthesis and biological evaluation of nigranoic acid esters as novel human neutrophil elastase inhibitors (2015), Nat. Prod. Res., 29, 1650-1656.
[Avlonitis 2013] Avlonitis, N.; Debunne, M.; Aslam, T.; McDonald, N.; Haslett, C.; Dhaliwal, K.; Bradley, M. Highly specific, multi-branched fluorescent reporters for analysis of human neutrophil elastase (2013), Org. Biomol. Chem., 11, 4414-4418.
[Feng 2013] Feng, L.; Liu, X.; Zhu, W.; Guo, F.; Wu, Y.; Wang, R.; Chen, K.; Huang, C.; Li, Y. Inhibition of human neutrophil elastase by pentacyclic triterpenes (2013), PLoS ONE, 8, e82794.
[Novovic 2013] Novovic, S.; Andersen, A.M.; Nord, M.; Astrand, M.; Ottosson, T.; Jorgensen, L.N.; Hansen, M.B. Activity of neutrophil elastase reflects the progression of acute pancreatitis (2013), Scand. J. Clin. Lab. Invest., 73, 485-493.
[Hochscherf 2018] Hochscherf, J.; Pietsch, M.; Tieu, W.; Kuan, K.; Abell, A.D.; Guetschow, M.; Niefind, K. Crystal structure of highly glycosylated human leukocyte elastase in complex with an S2 site binding inhibitor (2018), Acta Crystallogr. Sect. F, 74, 480-489 .
[Liu 2019] Liu, S.Y.; Xiong, H.; Li, R.R.; Yang, W.C.; Yang, G.F. Activity-based near-infrared fluorogenic probe for enabling in vitro and in vivo profiling of neutrophil elastase (2019), Anal. Chem., 91, 3877-3884 .
[Fu 2018] Fu, Z.; Thorpe, M.; Akula, S.; Chahal, G.; Hellman, L.T. Extended cleavage specificity of human neutrophil elastase, human proteinase 3, and their distant ortholog clawed frog PR3 - three elastases with similar primary but different extended specificities and stability (2018), Front. Immunol., 9, 2387 .
[Tan 2016] Tan, X.F.; Kim, D.W.; Song, Y.H.; Kim, J.Y.; Yuk, H.J.; Wang, Y.; Curtis-Long, M.J.; Park, K.H. Human neutrophil elastase inhibitory potential of flavonoids from Campylotropis hirtella and their kinetics (2016), J. Enzyme Inhib. Med. Chem., 31, 16-22 .
[Yang 2016] Yang, R.; Zhong, L.; Yang, X.Q.; Jiang, K.L.; Li, L.; Song, H.; Liu, B.Z. Neutrophil elastase enhances the proliferation and decreases apoptosis of leukemia cells via activation of PI3K/Akt signaling (2016), Mol. Med. Rep., 13, 4175-4182 .
[Wiesmeier 2016] Wiesmeier, M.; Gautam, S.; Kirschnek, S.; Haecker, G. Characterisation of neutropenia-associated neutrophil elastase mutations in a murine differentiation model in vitro and in vivo (2016), PLoS ONE, 11, e0168055 .
[Macleod 2016] Macleod, T.; Doble, R.; McGonagle, D.; Wasson, C.W.; Alase, A.; Stacey, M.; Wittmann, M. Neutrophil elastase-mediated proteolysis activates the anti-inflammatory cytokine IL-36 receptor antagonist (2016), Sci. Rep., 6, 24880 .
[Jakimiuk 2021] Jakimiuk, K.; Gesek, J.; Atanasov, A.G.; Tomczyk, M. Flavonoids as inhibitors of human neutrophil elastase (2021), J. Enzyme Inhib. Med. Chem., 36, 1016-1028.